HLA-A: innate immunity interactions
Curated in InnateDB. Organism: Homo sapiens.

- Complex of 3 interactors (physical interaction). fluorescence polarization spectroscopy, PMID 19858347
- LILRB1 interacts with HLA-A (physical association). pull down, kidney cell line, PMID 19124746
- LILRB2 interacts with HLA-A (physical association). pull down, kidney cell line, PMID 19124746
- MEX3C interacts with HLA-A (transcriptional regulation; HLA-A rna). anti tag coimmunoprecipitation, epithelial cell, embryonic kidney cell line, PMID 22863774